MNXR100089: GDPFuc Golgi transport via CMP antiport

Reaction: GMP (MNXM1101285) [side 1] + GDP-L-fucose (MNXM1364175) [side 2] = GMP (MNXM1101285) [side 2] + GDP-L-fucose (MNXM1364175) [side 1]
Mass and charge balanced. Transport between compartments.
Compounds:
- GMP (MNXM1101285; chebi:58115), C10H12N5O8P, charge -2, SMILES NC1=NC2=C(N=CN2[C@@H]2O[C@H](COP(=O)([O-])[O-])[C@@H](O)[C@H]2O)C(=O)N1
- GDP-L-fucose (MNXM1364175; chebi:17009), C16H25N5O15P2, charge 0, SMILES C[C@@H]1OC(OP(=O)(O)OP(=O)(O)OC[C@H]2O[C@@H](N3C=NC4=C3N=C(N)NC4=O)[C@H](O)[C@@H]2O)[C@@H](O)[C@H](O)[C@@H]1O

The same reaction in each source database:
- BiGG GDPFUCtg (GDPFuc Golgi transport via CMP antiport): GMP C10H12N5O8P [cytosol] + GDP-L-fucose [Golgi] = GDP-L-fucose [cytosol] + GMP C10H12N5O8P [Golgi]
- VMH GDPFUCtg: GDP-L-fucose(2-) [cytosol] + GMP [Golgi] => GDP-L-fucose(2-) [Golgi] + GMP [cytosol]
